EC 3.4.23.38: plasmepsin I (BRENDA) (part 2 of 3)
Reaction: hydrolysis of the -Phe33-/-Leu- bond in the alpha-chain of hemoglobin, leading to denaturation of the molecule

Inhibitors (-) (continued):
- N-[1-(3-methylbutyl)piperidin-4-yl]-5-pentyl-N-[[4'-(piperidin-1-ylcarbonyl)biphenyl-4-yl]methyl]pyridine-2-carboxamide; Plasmodium falciparum [Boss 2006]
- N-[1-(3-methylbutyl)piperidin-4-yl]-N-[4-[(2-methylquinolin-4-yl)amino]benzyl]-4-pentylbenzamide; Plasmodium falciparum [Boss 2006]
- N-[1-(3-methylbutyl)piperidin-4-yl]-N-[4-[methyl(pyridin-4-yl)amino]benzyl]-4-pentylbenzamide; Plasmodium falciparum [Boss 2006]
- N-[1-Benzyl-3-(2-biphenyl-4-yl-1-carbamoyl-ethylamino)-2-hydroxy-propyl]-2-(3-1H-indol-3-yl-propionylamino)-3-methyl-butyramide; Plasmodium falciparum [Ersmark 2004]
- N-[2-hydroxy-2-(1,2,3,4-tetrahydrophenanthren-9-yl)ethyl]-4-methyl-N-(4-methylpentyl)pentan-1-aminium; Plasmodium falciparum [Friedman 2009]
- N-[2-hydroxy-2-(1,2,3,4-tetrahydrophenanthren-9-yl)ethyl]-N-pentylpentan-1-aminium; Plasmodium falciparum [Friedman 2009]
- N-[3-(2,7-dichloro-9H-fluoren-4-yl)-3-hydroxypropyl]-N-pentylpentan-1-aminium; Plasmodium falciparum [Friedman 2009]
- N-[3-(9H-fluoren-2-yl)-3-hydroxypropyl]-N-pentylpentan-1-aminium; Plasmodium falciparum [Friedman 2009]
- N-[3-[1,3-dichloro-6-(trifluoromethyl)phenanthren-9-yl]-3-hydroxypropyl]-N-pentylpentan-1-aminium; Plasmodium falciparum [Friedman 2009]
- N-[4-([[1-(3-methylbutyl)piperidin-4-yl][(4-pentylphenyl)carbonyl]amino]methyl)phenyl]-1-benzothiophene-2-carboxamide; Plasmodium falciparum [Boss 2006]
- N-[4-[5-(3,4-dimethoxybenzyl)-1,2,4-oxadiazol-3-yl]benzyl]-N-[1-(3-methylbutyl)piperidin-4-yl]-4-pentylbenzamide; Plasmodium falciparum [Boss 2006]
- N-[[5-(2,5-dichlorophenyl)furan-2-yl]methyl]-N-[1-(3-methylbutyl)piperidin-4-yl]-4-pentylbenzamide; Plasmodium falciparum [Boss 2006]
- N-[[5-(3,4-dichlorophenyl)furan-2-yl]methyl]-N-[1-(3-methylbutyl)piperidin-4-yl]-4-pentylbenzamide; Plasmodium falciparum [Boss 2006]
- N-[[5-(4-chlorophenyl)isoxazol-3-yl]methyl]-N-[1-(3-methylbutyl)piperidin-4-yl]-4-pentylbenzamide; Plasmodium falciparum [Boss 2006]
- N-butyl-N-[2-[6-chloro-3-(3,4-dichlorophenyl)naphthalen-1-yl]-2-hydroxyethyl]butan-1-aminium; Plasmodium falciparum [Friedman 2009]
- N-hexyl-N-[2-hydroxy-2-(1,2,3,4-tetrahydrophenanthren-9-yl)ethyl]hexan-1-aminium; Plasmodium falciparum [Friedman 2009]
- N-hexyl-N-[2-hydroxy-2-(phenanthren-9-yl)ethyl]hexan-1-aminium; Plasmodium falciparum [Friedman 2009]
- N2-[(2S,3S)-2-hydroxy-4-phenyl-3-[[N-(pyridin-2-ylcarbonyl)-L-valyl]amino]butyl]-L-leucinamide; Plasmodium falciparum [Ersmark 2006b]
- Nalpha-[(2S,3S)-2-hydroxy-4-phenyl-3-[[N-(pyridin-2-ylcarbonyl)-L-valyl]amino]butyl]-L-phenylalaninamide; Plasmodium falciparum [Ersmark 2006b]
- pepstatin; Plasmodium falciparum [Siripurkpong 2002, Friedman 2009]
- pepstatin (IC50: about 5 nM); Plasmodium falciparum [Goldberg 1991]
- pepstatin A; Plasmodium falciparum [Ersmark 2006b, Xiao 2007, Liu 2009, Mishra 2018, Rasina 2016]
- piperidine-4-carboxylic acid [3-[2-(3-chloro-phenoxy)-acetylamino]-2-hydroxy-4-phenyl-butyl]-[2-(4-methoxy-phenyl)-ethyl]-amide; Plasmodium falciparum [Berry 2000]
- pyridine-2-carboxylic acid ((R)-1-((1S,2S)-1-(4-bromobenzyloxymethyl)-3-[(S)-1-((S)-1-carbamoyl-3-methyl-butylcarbamoyl)ethylcarbamoyl]-2-hydroxypropylcarbamoyl)-2-methylpropyl)amide; Plasmodium falciparum [Johansson 2004]
- pyridine-2-carboxylic acid ((S)-1-((1S,2S)-1-(3-bromobenzyloxymethyl)-3-[(S)-1-((S)-1-carbamoyl-3-methylbutylcarbamoyl)-ethylcarbamoyl]-2-hydroxypropylcarbamoyl)-2-methyl-propyl)-amide; Plasmodium falciparum [Johansson 2005]
- pyridine-2-carboxylic acid ((S)-1-((1S,2S)-1-(4-benzo-[1,3]dioxol-5-yl-benzyloxymethyl)-3-[(S)-1-((S)-1-carbamoyl-3-methyl-butylcarbamoyl)-ethylcarbamoyl]-2-hydroxypropylcarbamoyl)-2-methylpropyl)-amide; Plasmodium falciparum [Johansson 2005]
- pyridine-2-carboxylic acid ((S)-1-((1S,2S)-1-(4-bromobenzyloxymethyl)-2-hydroxy-3-(2-(3-methoxyphenyl)ethylcarbamoyl)propylcarbamoyl)-2-methylpropyl)amide; Plasmodium falciparum [Johansson 2004]
- pyridine-2-carboxylic acid ((S)-1-((1S,2S)-1-(4-bromobenzyloxymethyl)-2-hydroxy-3-(3-methoxypropylcarbamoyl)propylcarbamoyl)-2-methylpropyl)amide; Plasmodium falciparum [Johansson 2004]
- pyridine-2-carboxylic acid ((S)-1-((1S,2S)-1-(4-bromobenzyloxymethyl)-3-[(S)-1-((S)-1-carbamoyl-3-methyl-butylcarbamoyl)ethylcarbamoyl]-2-hydroxypropylcarbamoyl)-2-methylpropyl)amide; Plasmodium falciparum [Johansson 2004]
- pyridine-2-carboxylic acid ((S)-1-((1S,2S)-1-(biphenyl-3-ylmethoxymethyl)-3-[(S)-1-((S)-1-carbamoyl-3-methyl-butylcarbamoyl)-ethylcarbamoyl]-2-hydroxy-propylcar-bamoyl)-2-methyl-propyl)-amide; Plasmodium falciparum [Johansson 2005]
- pyridine-2-carboxylic acid ((S)-1-((1S,2S)-1-(biphenyl-4-ylmethoxymethyl)-3-[(S)-1-((S)-1-carbamoyl-3-methyl-butylcarbamoyl)-ethylcarbamoyl]-2-hydroxy-propylcarbamoyl)-2-methyl-propyl)-amide; Plasmodium falciparum [Johansson 2005]
- pyridine-2-carboxylic acid ((S)-1-((1S,2S)-1-benzyloxymethyl-3-[(S)-1-((S)-1-carbamoyl-3-methylbutylcarbamoyl)ethylcarbamoyl]-2-hydroxypropylcarbamoyl)-2-methylpropyl)amide; Plasmodium falciparum [Johansson 2004]
- pyridine-2-carboxylic acid ((S)-1-((1S,2S)-3-((S)-1-((S)-1-carbamoyl-3-methylbutylcarbamoyl)ethylcarbamoyl)-2-hydroxy-1-phenethylpropylcarbamoyl)-2-methylpropyl)amide; Plasmodium falciparum [Johansson 2004]
- pyridine-2-carboxylic acid ((S)-1-[(1S,2S)-1-(4-benzo-[1,3]dioxol-5-yl-benzyloxymethyl)-3-butylcarbamoyl-2-hydroxy-propylcarbamoyl]-2-methyl-propyl)-amide; Plasmodium falciparum [Johansson 2005]
- pyridine-2-carboxylic acid ((S)-1-[(1S,2S)-1-(4-bromobenzyloxymethyl)-2-hydroxy-3-(2-phenylaminoethyl-carbamoyl)propylcarbamoyl]-2-methylpropyl)amide; Plasmodium falciparum [Johansson 2004]
- pyridine-2-carboxylic acid ((S)-1-[(1S,2S)-1-(4-bromobenzyloxymethyl)-2-hydroxy-3-(3-methoxypropylcarbamoyl)propylcarbamoyl]-2-methylpropyl)amide; Plasmodium falciparum [Johansson 2004]
- pyridine-2-carboxylic acid ((S)-1-[(1S,2S)-1-(4-bromobenzyloxymethyl)-2-hydroxy-3-(3-phenylpropylcarbamoyl)propylcarbamoyl]-2-methylpropyl)amide; Plasmodium falciparum [Johansson 2004]
- pyridine-2-carboxylic acid ((S)-1-[(1S,2S)-1-(4-bromobenzyloxymethyl)-3-(4-cyanobenzylcarbamoyl)-2-hydroxypropylcarbamoyl]-2-methylpropyl)amide; Plasmodium falciparum [Johansson 2004]
- pyridine-2-carboxylic acid ((S)-1-[(1S,2S)-1-(4-bromobenzyloxymethyl)-3-(cyclohexylmethylcarbamoyl)-2-hydroxypropylcarbamoyl]-2-methylpropyl)amide; Plasmodium falciparum [Johansson 2004]
- pyridine-2-carboxylic acid ((S)-1-[(1S,2S)-1-(4-bromobenzyloxymethyl)-3-butylcarbamoyl-2-hydroxypropylcarbamoyl]-2-methylpropyl)amide; Plasmodium falciparum [Johansson 2004]
- pyridine-2-carboxylic acid ((S)-1-[(1S,2S)-1-(4-bromobenzyloxymethyl)-3-cyclohexylcarbamoyl-2-hydroxypropylcarbamoyl]-2-methylpropyl)amide; Plasmodium falciparum [Johansson 2004]
- pyridine-2-carboxylic acid ((S)-1-[(1S,2S)-1-(biphenyl-4-ylmethoxymethyl)-3-butylcarbamoyl-2-hydroxy-propylcarbamoyl]-2-methylpropyl)-amide; Plasmodium falciparum [Johansson 2005]
- pyridine-2-carboxylic acid ((S)-1-[(1S,2S)-3-[(S)-1-((S)-1-carbamoyl-3-methyl-butylcarbamoyl)-ethylcarbamoyl]-2-hydroxy-1-(3-thiophen-3-yl-benzyloxymethyl)-propyl-carbamoyl]-2-methyl-propyl)-amide; Plasmodium falciparum [Johansson 2005]
- pyridine-2-carboxylic acid ((S)-1-[(1S,2S)-3-[(S)-1-((S)-1-carbamoyl-3-methyl-butylcarbamoyl)-ethylcarbamoyl]-2-hydroxy-1-(4-thiophen-3-yl-benzyloxymethyl)-propyl-carbamoyl]-2-methyl-propyl)-amide; Plasmodium falciparum [Johansson 2005]
- pyridine-2-carboxylic acid ((S)-1-[(1S,2S)-3-butylcarbamoyl-2-hydroxy-1-(4-thiophen-3-yl-benzyloxymethyl)-propylcarbamoyl]-2-methyl-propyl)-amide; Plasmodium falciparum [Johansson 2005]
- pyridine-2-carboxylic acid((S)-1-[(1S,2S)-3-[(S)-1-((S)-1-carbamoyl-3-methyl-butylcarbamoyl)-ethylcarbamoyl]-2-hydroxy-1-(4-thiophen-3-yl-benzyloxymethyl)-propyl-carbamoyl]-2-methyl-propyl)-amide; Plasmodium falciparum [Johansson 2005]
- quercetin; Plasmodium falciparum [Nerdy 2017]
- Ro 40-4388 (aspartic protease peptidomimetic compound that potently inhibits plasmepsin I. Antimalarial activity is not exerted through inhibition of plasmepsins); Plasmodium falciparum [Moura 2009]
- Ro40-4388; Plasmodium falciparum [Moon 1998, Tyas 1999, Tyas 1998, Moon 1997, Liu 2009]
- Ro40-5576; Plasmodium falciparum [Moon 1998, Tyas 1999, Tyas 1998, Moon 1997]
- SC-50083 (IC50: 0.000132 mM); Plasmodium falciparum [Siripurkpong 2002]
- SC-50083 (most selective inhibitor); Plasmodium falciparum [Gluzman 1994]
- TCMDC-134674; Plasmodium falciparum [Rasina 2016]
- tert-butyl (5S)-5-((S)-2-(4-(4-((2S,3S)-1-((3S,4S)-1-(butylamino)-3-hydroxy-6-methyl-1-oxoheptan-4-ylamino)-3-methyl-1-oxopentan-2-ylcarbamoyl)phenoxy)benzamido)-4-methylpentanamido)-6-(4-(6-methoxyquinolin-8-ylamino)pentylamino)-6-oxohexylcarbamate; Plasmodium falciparum [DellAgli 2006]

Ki:
- Ki-value for Ro17-7109 is above 0.05 mM; Plasmodium falciparum [Moon 1997]
- 0.00000001 mM for 17-Benzyl-14-[2-(3,3-dimethyl-butyrylamino)-3-methyl-butyrylamino]-18-hydroxy-2-isopropyl-3,8,15,20-tetraoxo-1,4,9,16tetraaza-cycloicosane-5-carboxylic acid carbamoylmethyl-amide; Plasmodium falciparum [Berry 2000]
- 0.0000000117 mM for pepstatin A (pH 2.8, mature fusion protein); Plasmodium falciparum [Xiao 2007]
- 0.0000000699 mM for pepstatin A (pH 5.0, mature fusion protein); Plasmodium falciparum [Xiao 2007]
- 0.0000003 mM for pyridine-2-carboxylic acid ((S)-1-((1S,2S)-1-(biphenyl-4-ylmethoxymethyl)-3-[(S)-1-((S)-1-carbamoyl-3-methyl-butylcarbamoyl)-ethylcarbamoyl]-2-hydroxy-propylcarbamoyl)-2-methyl-propyl)-amide; Plasmodium falciparum [Johansson 2005]
- 0.0000003 mM for pyridine-2-carboxylic acid ((S)-1-[(1S,2S)-3-[(S)-1-((S)-1-carbamoyl-3-methyl-butylcarbamoyl)-ethylcarbamoyl]-2-hydroxy-1-(4-thiophen-3-yl-benzyloxymethyl)-propyl-carbamoyl]-2-methyl-propyl)-amide; Plasmodium falciparum [Johansson 2005]
- 0.00000039 mM for pepstatin A; Plasmodium falciparum [Ersmark 2006b]
- 0.0000004 mM for N-[(1S)-1-[[(1S,2S)-1-([[4-(1,3-benzodioxol-5-yl)benzyl]oxy]methyl)-4-[[(1S)-2-[[(1S)-1-carbamoyl-3-methylbutyl]amino]-1-methyl-2-oxoethyl]amino]-2-hydroxy-4-oxobutyl]carbamoyl]-2-methylpropyl]pyridine-2-carboxamide; Plasmodium falciparum [Ersmark 2006b]
- 0.0000004 mM for pyridine-2-carboxylic acid ((S)-1-((1S,2S)-1-(4-benzo-[1,3]dioxol-5-yl-benzyloxymethyl)-3-[(S)-1-((S)-1-carbamoyl-3-methyl-butylcarbamoyl)-ethylcarbamoyl]-2-hydroxypropylcarbamoyl)-2-methylpropyl)-amide; Plasmodium falciparum [Johansson 2005]
- 0.0000004 mM for pyridine-2-carboxylic acid ((S)-1-[(1S,2S)-3-[(S)-1-((S)-1-carbamoyl-3-methyl-butylcarbamoyl)-ethylcarbamoyl]-2-hydroxy-1-(3-thiophen-3-yl-benzyloxymethyl)-propyl-carbamoyl]-2-methyl-propyl)-amide; Plasmodium falciparum [Johansson 2005]
- 0.0000005 mM for (2R,3R,4R,5R)-N1,N6-bis[(1S,2R)-2-hydroxy-1-indanyl]-2,5-bis[(2E)-3-(3,4-methylenedioxyphenyl)-2-propenyloxy]-3,4-dihydroxyhexane-1,6-diamide; Plasmodium falciparum [Ersmark 2004]
- 0.0000005 mM for Iva-Val-Val-Sta-Ala-Sta (pH 4.4, 37°C, naturally occuring enzyme); Plasmodium falciparum [Tyas 1999]
- 0.0000005 mM for N-[(1S)-1-[[(1S,2S)-1-[[(4-bromobenzyl)oxy]methyl]-4-[[(1S)-2-[[(1S)-1-carbamoyl-3-methylbutyl]amino]-1-methyl-2-oxoethyl]amino]-2-hydroxy-4-oxobutyl]carbamoyl]-2-methylpropyl]pyridine-2-carboxamide; Plasmodium falciparum [Ersmark 2006b]
- 0.000000565 mM for pepstatin (pH 5.0, 37°C); Plasmodium falciparum [Siripurkpong 2002]
- 0.0000007 mM for Iva-Val-Val-Sta-Ala-Sta (pH 4.4, 37°C, recombinant enzyme); Plasmodium falciparum [Tyas 1999]
- 0.0000007 mM for pyridine-2-carboxylic acid ((S)-1-((1S,2S)-1-(biphenyl-3-ylmethoxymethyl)-3-[(S)-1-((S)-1-carbamoyl-3-methyl-butylcarbamoyl)-ethylcarbamoyl]-2-hydroxy-propylcar-bamoyl)-2-methyl-propyl)-amide; Plasmodium falciparum [Johansson 2005]
- 0.0000008 mM for (2R,3R,4R,5R)-N1,N6-bis[(1S,2R)-2-hydroxy-1-indanyl]-2,5-bis[(2E)-3-(4-acetylphenyl)-2-propenyloxy]-3,4-dihydroxyhexane-1,6-diamide (the best dual inhibitor for EC 3.4.23.38 and EC 3.4.23.39); Plasmodium falciparum [Ersmark 2004]
- 0.000001 mM for N-((2S,3S)-1-((3S,4S)-1-(butylamino)-3-hydroxy-6-methyl-1-oxoheptan-4-ylamino)-3-methyl-1-oxopentan-2-yl)-4-(4-((2S)-1-((2S)-1-(4-(6-methoxyquinolin-8-ylamino)pentylamino)-1-oxopropan-2-ylamino)-1-oxopropan-2-ylcarbamoyl)phenoxy)benzamide; Plasmodium falciparum [DellAgli 2006]
- 0.000001 mM for pyridine-2-carboxylic acid ((S)-1-((1S,2S)-1-(3-bromobenzyloxymethyl)-3-[(S)-1-((S)-1-carbamoyl-3-methylbutylcarbamoyl)-ethylcarbamoyl]-2-hydroxypropylcarbamoyl)-2-methyl-propyl)-amide; Plasmodium falciparum [Johansson 2005]
- 0.000001 mM for pyridine-2-carboxylic acid ((S)-1-[(1S,2S)-3-butylcarbamoyl-2-hydroxy-1-(4-thiophen-3-yl-benzyloxymethyl)-propylcarbamoyl]-2-methyl-propyl)-amide; Plasmodium falciparum [Johansson 2005]
- 0.0000013 mM for (2R,3R,4R,5R)-N1,N6-bis[(1S,2R)-2-hydroxy-1-indanyl]-2,5-bis[(2E)-3-(3-thienyl)-2-propenyloxy]-3,4-dihydroxyhexane-1,6-diamide; Plasmodium falciparum [Ersmark 2004]
- 0.0000014 mM for (2R,3R,4R,5R)-N1,N6-bis[(1S,2R)-2-hydroxy-1-indanyl]-2,5-bis[(2E)-3-phenyl-2-propenyloxy]-3,4-dihydroxyhexane-1,6-diamide; Plasmodium falciparum [Ersmark 2004]
- 0.0000014 mM for pepstatin A (pH 4.5, 37°C, recombinant truncated proPfPM1 K110pN mutant); Plasmodium falciparum [Liu 2009]
- 0.0000014 mM for Ro40-4388 (pH 4.5, 37°C, recombinant truncated proPfPM1 K110pN mutant); Plasmodium falciparum [Liu 2009]
- 0.0000019 mM for pyridine-2-carboxylic acid ((S)-1-[(1S,2S)-1-(biphenyl-4-ylmethoxymethyl)-3-butylcarbamoyl-2-hydroxy-propylcarbamoyl]-2-methylpropyl)-amide; Plasmodium falciparum [Johansson 2005]
- 0.0000021 mM for N-[(1S,2S)-3-[(S)-1-((S)-1-carbamoyl-3-methyl-butyl-carbamoyl)-ethylcarbamoyl]-2-hydroxy-1-(4-thiophen-3-yl-benzyloxymethyl)-propyl]-2,4,6-trifluorobenzamide; Plasmodium falciparum [Johansson 2005]
- 0.0000025 mM for (2R,3R,4R,5R)-N1,N6-bis[(1S,2R)-2-hydroxy-1-indanyl]-2,5-bis[(2E)-3-(4-fluorophenyl)-2-propenyloxy]-3,4-dihydroxyhexane-1,6-diamide; Plasmodium falciparum [Goldberg 1991]
- 0.0000026 mM for N-[1-Benzyl-3-(2-biphenyl-4-yl-1-carbamoyl-ethylamino)-2-hydroxy-propyl]-2-(3-1H-indol-3-yl-propionylamino)-3-methyl-butyramide; Plasmodium falciparum [Ersmark 2004]
- 0.0000027 mM for benzyl [(1S,4S,5R,6R,7S,10S)-4,7-bis[(4-cyanophenoxy)methyl]-5,6-dihydroxy-1,10-bis(1-methylethyl)-2,9,12-trioxo-14-phenyl-13-oxa-3,8,11-triazatetradec-1-yl]carbamate; Plasmodium falciparum [Ersmark 2006b]
- 0.0000027 mM for pyridine-2-carboxylic acid ((S)-1-[(1S,2S)-1-(4-benzo-[1,3]dioxol-5-yl-benzyloxymethyl)-3-butylcarbamoyl-2-hydroxy-propylcarbamoyl]-2-methyl-propyl)-amide; Plasmodium falciparum [Johansson 2005]
- 0.0000033 mM for N-((1S,2S)-1-(4-benzo[1,3]dioxol-5-yl-benzyloxymethyl)-3-[(S)-1-((S)-1-carbamoyl-3-methyl-butylcarbamoyl)-ethylcarbamoyl]-2-hydroxy-propyl)-2,4,6-trifluorobenzamide; Plasmodium falciparum [Johansson 2005]
- 0.0000034 mM for N-[(1S,2S)-1-[[(4-bromobenzyl)oxy]methyl]-4-[[(1S)-2-[[(1S)-1-carbamoyl-3-methylbutyl]amino]-1-methyl-2-oxoethyl]amino]-2-hydroxy-4-oxobutyl]-2,4,6-trifluorobenzamide; Plasmodium falciparum [Ersmark 2006b]
- 0.0000037 mM for (2R,3R,4R,5R)-N1,N6-bis[(1S,2R)-2-hydroxy-1-indanyl]-2,5-bis[(2E,4E)-5-(methoxycarbonyl)-pent-2,4-dienyloxy]-3,4-dihydroxyhexane-1,6-diamide; Plasmodium falciparum [Ersmark 2004]
- 0.000004 mM for Ro40-4388 (pH 4.4, 37°C); Plasmodium falciparum [Tyas 1999, Tyas 1998]
- 0.0000044 mM for (2R,3R,4R,5R)-N1,N6-bis[(1S,2R)-2-hydroxy-1-indanyl]-2,5-bis[(2E,4E)-5-phenyl-pentadienyloxy]-3,4-dihydroxyhexane-1,6-diamide; Plasmodium falciparum [Ersmark 2004]
- 0.0000048 mM for 4-(1,3-benzodioxol-5-yl)-Nalpha-[(2S,3S)-2-hydroxy-3-([N-[3-(1H-indol-3-yl)propanoyl]-L-valyl]amino)-4-phenylbutyl]-L-phenylalaninamide; Plasmodium falciparum [Ersmark 2006b]
- 0.0000058 mM for (2R,3R,4R,5R)-N1,N6-bis[(1S,2R)-2-hydroxy-1-indanyl]-2,5-bis[(2E)-3-(4-tolyl)-2-propenyloxy]-3,4-dihydroxyhexane-1,6-diamide; Plasmodium falciparum [Ersmark 2004]
- 0.0000059 mM for N-((1S,2S)-1-(biphenyl-4-ylmethoxymethyl)-3-[(S)-1-((S)-1-carbamoyl-3-methyl-butylcarbamoyl)-ethylcarbamoyl]-2-hydroxy-propyl)-2,4,6-trifluorobenzamide; Plasmodium falciparum [Johansson 2005]
- 0.000006 mM for (2R,3R,4R,5R)-2,5-bis[[(2E)-3-(1,3-benzodioxol-5-yl)prop-2-en-1-yl]oxy]-3,4-dihydroxy-N-[(1S,2R)-2-hydroxy-2,3-dihydro-1H-inden-1-yl]-6-oxo-6-[2-(3-phenylpropanoyl)hydrazino]hexanamide; Plasmodium falciparum [Ersmark 2006b]
- 0.000006 mM for Ro40-5576; Plasmodium falciparum [Berry 2000, Tyas 1999]
- 0.000006 mM for Ro40-5576 (pH 4.4); Plasmodium falciparum [Tyas 1998]
- 0.0000072 mM for (2R,3R,4R,5R)-N1,N6-bis[(1S,2R)-2-hydroxy-1-indanyl]-2,5-bis[(2E)-5-phenyl-pent-2-en-4-ynyl]-3,4-dihydroxyhexane-1,6-diamide; Plasmodium falciparum [Ersmark 2004]
- 0.000008 mM for (2R,3R,4R,5R)-2,5-bis[[(2E)-3-(4-acetylphenyl)prop-2-en-1-yl]oxy]-3,4-dihydroxy-N,N'-bis[(1S,2R)-2-hydroxy-2,3-dihydro-1H-inden-1-yl]hexanediamide; Plasmodium falciparum [Ersmark 2006b]
- 0.000008 mM for Ro40-5576; Plasmodium falciparum [Moon 1998, Moon 1997]
- 0.0000084 mM for (2R,3R,4R,5R)-N1,N6-bis[(1S,2R)-2-hydroxy-1-indanyl]-2,5-bis[(2E)-3-(2,4-dimethoxy-3,5-pyrimidin)-2-propenyl-oxy]-3,4-dihydroxyhexane-1,6-diamide; Plasmodium falciparum [Ersmark 2004]
- 0.000009 mM for (2R,3R,4R,5R)-2,5-bis[[(2E)-3-bromoprop-2-en-1-yl]oxy]-3,4-dihydroxy-N-[(1S,2R)-2-hydroxy-2,3-dihydro-1H-inden-1-yl]-6-oxo-6-[2-(3-phenylpropanoyl)hydrazino]hexanamide; Plasmodium falciparum [Ersmark 2006b]
- 0.000009 mM for benzyl 3-benzyl-4-([2-[(1-formyl-3-methylbutyl)amino]-2-oxo-1-phenylethyl]amino)-4-oxobutanoate; Plasmodium falciparum [Ersmark 2006b]
- 0.000009 mM for Ro40-4388; Plasmodium falciparum [Moon 1998, Moon 1997]
- 0.000009 mM for Ro40-4388 (naturally occuring enzyme); Plasmodium falciparum [Tyas 1999]
- 0.00001 mM for (2S,5S,14S,17S,18S)-N-(2-amino-2-oxoethyl)-17-benzyl-18-hydroxy-14-[[N-(3-methylbutanoyl)-L-valyl]amino]-2-(1-methylethyl)-3,8,15,20-tetraoxo-1,4,9,16-tetraazacycloicosane-5-carboxamide; Plasmodium falciparum [Ersmark 2006b]
- 0.000011 mM for (S)-propyl 6-amino-2-((S)-2-(4-(4-((2S,3S)-1-((3S,4S)-1-(butylamino)-3-hydroxy-6-methyl-1-oxoheptan-4-ylamino)-3-methyl-1-oxopentan-2-ylcarbamoyl)phenoxy)benzamido)-4-methylpentanamido)hexanoate; Plasmodium falciparum [DellAgli 2006]
- 0.000013 mM for 4-(1-benzofuran-2-yl)-Nalpha-[(2S,3S)-2-hydroxy-4-phenyl-3-[[N-(pyridin-2-ylcarbonyl)-L-valyl]amino]butyl]-L-phenylalaninamide; Plasmodium falciparum [Ersmark 2006b]
- 0.000016 mM for N-[(1S)-1-[[(1S,2S)-1-benzyl-4-[[(1S)-2-[[(1S)-1-carbamoyl-3-methylbutyl]amino]-1-methyl-2-oxoethyl]amino]-2-hydroxy-4-oxobutyl]carbamoyl]-2-methylpropyl]pyridine-2-carboxamide; Plasmodium falciparum [Ersmark 2006b]
- 0.000017 mM for (S)-propyl 6-(tert-butoxycarbonylamino)-2-((S)-2-(4-(4-((2S,3S)-1-((3S,4S)-1-(butylamino)-3-hydroxy-6-methyl-1-oxoheptan-4-ylamino)-3-methyl-1-oxopentan-2-ylcarbamoyl)phenoxy)benzamido)-4-methylpentanamido)hexanoate (not cytotoxic against human fibroblasts at 0.100 mM and are highly selective for plasmepsins vs human cathepsin D); Plasmodium falciparum [DellAgli 2006]
- 0.000022 mM for N-[(3S)-3-[(2S,5S,14S)-14-[(3,3-dimethylbutanoyl)amino]-2-(1-methylethyl)-3,11,15-trioxo-1,4,10-triazacyclopentadecan-5-yl]-3-hydroxypropanoyl]-L-valyl-L-leucylglycinamide; Plasmodium falciparum [Ersmark 2006b]
- 0.000023 mM for (2R,3R,4R,5R)-N1,N6-bis[(1S,2R)-2-hydroxy-1-indanyl]-2,5-bis[(2E)-3-(2,5-dimethyl-3,4-oxazol)-2-propenyloxy]-3,4-dihydroxyhexane-1,6-diamide; Plasmodium falciparum [Ersmark 2004]
- 0.000025 mM for (2R,3R,4R,5R)-2,5-bis(benzyloxy)-3,4-dihydroxy-N,N'-bis[(1S,2R)-2-hydroxy-2,3-dihydro-1H-inden-1-yl]hexanediamide; Plasmodium falciparum [Ersmark 2006a]
- 0.000025 mM for 2,5-Bis-benzyloxy-3,4-dihydroxy-hexanedioic acid bis-[(2-hydroxy-indan-1-yl)-amide]; Plasmodium falciparum [Ersmark 2004]
- 0.000027 mM for (2R,3R,4R,5R)-N1,N6-bis[(1S,2R)-2-hydroxy-1-indanyl]-2,5-bis[(2E)-3-bromo-2-propenyloxy]-3,4-dihydroxyhexane-1,6-diamide; Plasmodium falciparum [Ersmark 2004]
- 0.000027 mM for N-[(3S,4S)-3-hydroxy-6-phenyl-4-[[N-(pyridin-2-ylcarbonyl)-L-valyl]amino]hexanoyl]-L-alanyl-L-leucinamide; Plasmodium falciparum [Ersmark 2006b]
- 0.000031 mM for N-[(1S)-1-([(1S,2S)-3-[(2-amino-2-oxoethyl)(benzyl)amino]-1-benzyl-2-hydroxypropyl]carbamoyl)-2-methylpropyl]pyridine-2-carboxamide; Plasmodium falciparum [Ersmark 2006b]
- 0.000033 mM for N-((2S)-1-((2S)-6-amino-1-(4-(6-methoxyquinolin-8-ylamino)pentylamino)-1-oxohexan-2-ylamino)-1-oxopropan-2-yl)-4-(4-((2S,3S)-1-((3S,4S)-1-(butylamino)-3-hydroxy-6-methyl-1-oxoheptan-4-ylamino)-3-methyl-1-oxopentan-2-ylcarbamoyl)phenoxy)benzamide; Plasmodium falciparum [DellAgli 2006]
- 0.000037 mM for (2R,3R,4R,5R)-N1,N6-bis[(1S,2R)-2-hydroxy-1-indanyl]-2,5-bis[(2E)-5-trimethylsilyl-pent-2-en-4-ynyl]-3,4-dihydroxyhexane-1,6-diamide; Plasmodium falciparum [Ersmark 2004]
- 0.000037 mM for (2R,3R,4R,5R)-N1,N6-bis[(1S,2R)-2-hydroxy-1-indanyl]-2,5-bis[(2E)-pent-2-en-4-ynyl]-3,4-dihydroxyhexane-1,6-diamide; Plasmodium falciparum [Goldberg 1991]
- 0.000038 mM for (2R,3R,4R,5R)-2,5-bis[[(2E)-3-(4-acetylphenyl)prop-2-en-1-yl]oxy]-3,4-dihydroxy-N-[(1S,2R)-2-hydroxy-2,3-dihydro-1H-inden-1-yl]-6-oxo-6-[2-(3-phenylpropanoyl)hydrazino]hexanamide; Plasmodium falciparum [Ersmark 2006b]
- 0.000043 mM for KPFSL-PSI(CH2-NH)-LQF (pH 4.5, 37°C, recombinant truncated proPfPM1 K110pN mutant); Plasmodium falciparum [Liu 2009]
- 0.000058 mM for N-((2S,3S)-1-((3S,4S)-1-(butylamino)-3-hydroxy-6-methyl-1-oxoheptan-4-ylamino)-3-methyl-1-oxopentan-2-yl)-4-(4-((2S)-1-((2S)-1-(4-(6-methoxyquinolin-8-ylamino)pentylamino)-4-methyl-1-oxopentan-2-ylamino)-4-methyl-1-oxopentan-2-ylcarbamoyl)phenoxy)benzamide; Plasmodium falciparum [DellAgli 2006]
- 0.000063 mM for (2S,5S,6R)-3-aza-2-[p-(m-aminophenyl)benzyl]-5-hydroxy-7-phenyl-6-[(picolyl-L-valinyl)amino]heptanoyl amide; Plasmodium falciparum [Noteberg 2003]
- 0.000068 mM for (2S,5S,6R)-3-aza-5-hydroxy-7-phenyl-2-(p-phenylbenzyl)-6-[(picolyl-L-valinyl)amino]heptanoyl amide; Plasmodium falciparum [Noteberg 2003]
- 0.000068 mM for N-[(1S)-1-[[(1S,2S)-3-[[(1S)-2-amino-1-(biphenyl-4-ylmethyl)-2-oxoethyl]amino]-1-benzyl-2-hydroxypropyl]carbamoyl]-2-methylpropyl]pyridine-2-carboxamide; Plasmodium falciparum [Ersmark 2006b]
- 0.000073 mM for KPnorLSnorL-PSI(CH2-NH)-LQI (pH 4.5, 37°C, recombinant truncated proPfPM1 K110pN mutant); Plasmodium falciparum [Liu 2009]
- 0.000074 mM for N-((2S,3S)-1-((3S,4S)-1-(butylamino)-3-hydroxy-6-methyl-1-oxoheptan-4-ylamino)-3-methyl-1-oxopentan-2-yl)-4-(4-((2S)-1-((2S)-1-(4-(6-methoxyquinolin-8-ylamino)pentylamino)-1-oxopropan-2-ylamino)-4-methyl-1-oxopentan-2-ylcarbamoyl)phenoxy)benzamide (not cytotoxic against human fibroblasts at 0.100 mM and are highly selective for plasmepsins vs human cathepsin D); Plasmodium falciparum [DellAgli 2006]
- 0.000081 mM for N-((2S,3S)-1-((3S,4S)-1-(butylamino)-3-hydroxy-6-methyl-1-oxoheptan-4-ylamino)-3-methyl-1-oxopentan-2-yl)-4-(4-(4-(6-methoxyquinolin-8-ylamino)pentylcarbamoyl)phenoxy)benzamide; Plasmodium falciparum [DellAgli 2006]
- 0.000098 mM for (2S,5S,6R)-3-aza-2-(p-bromobenzyl)-5-hydroxy-7-phenyl-6-[(picolyl-L-valinyl)amino]heptanoyl amide; Plasmodium falciparum [Noteberg 2003]
- 0.000115 mM for (2S,5S,6R)-3-aza-2-[p-(p-methylphenyl)benzyl]-5-hydroxy-7-phenyl-6-[(picolyl-L-valinyl)amino]heptanoyl amide; Plasmodium falciparum [Noteberg 2003]
- 0.000115 mM for N-[(1S)-1-[[(1S,2S)-3-([(1S)-2-amino-1-[(4'-methylbiphenyl-4-yl)methyl]-2-oxoethyl]amino)-1-benzyl-2-hydroxypropyl]carbamoyl]-2-methylpropyl]pyridine-2-carboxamide; Plasmodium falciparum [Ersmark 2006b]
- 0.000116 mM for N-((1S,2S)-1-(biphenyl-4-ylmethoxymethyl)-2-hydroxy-3-[2-(3-methoxy-phenyl)-ethylcarbamoyl]-propyl)-2,4,6-trifluorobenzamide; Plasmodium falciparum [Johansson 2005]
- 0.00016 mM for (2R,3R,4R,5R)-3,4-dihydroxy-N,N'-bis[(1S,2R)-2-hydroxy-2,3-dihydro-1H-inden-1-yl]-2,5-bis(prop-2-en-1-yloxy)hexanediamide; Plasmodium falciparum [Ersmark 2006a]
- 0.000163 mM for (2R,3R,4R,5R)-3,4-dihydroxy-N,N'-bis[(1S,2R)-2-hydroxy-2,3-dihydro-1H-inden-1-yl]-2,5-bis(prop-2-en-1-yloxy)hexanediamide; Plasmodium falciparum [Ersmark 2006b]
- 0.000163 mM for 2,5-Bis-allyloxy-3,4-dihydroxy-hexanedioic acid bis-[(2-hydroxy-indan-1-yl)-amide]; Plasmodium falciparum [Ersmark 2004]
- 0.00018 mM for (2R,3R,4R)-2-(benzyloxy)-3,4-dihydroxy-N-[(1S,2R)-2-hydroxy-2,3-dihydro-1H-inden-1-yl]-4-[(2R)-3-oxo-1-oxa-4-azacyclotridecan-2-yl]butanamide; Plasmodium falciparum [Ersmark 2006a]
- 0.000188 mM for N-[(1S,2S)-1-(biphenyl-4-ylmethoxymethyl)-3-cyclo-hexylcarbamoyl-2-hydroxypropyl]-2,4,6-trifluorobenzamide; Plasmodium falciparum [Johansson 2005]
- 0.000198 mM for (2R,3R,4R,5R)-2,5-bis[[(2E)-3-bromoprop-2-en-1-yl]oxy]-6-[2-[(4-tert-butylphenyl)carbonyl]hydrazino]-3,4-dihydroxy-N-[(1S,2R)-2-hydroxy-2,3-dihydro-1H-inden-1-yl]-6-oxohexanamide; Plasmodium falciparum [Ersmark 2006b]
- 0.00022 mM for N-[(1S)-1-[[(1S,2S)-3-[[(1S)-2-amino-1-(biphenyl-4-ylmethyl)-2-oxoethyl](benzyl)amino]-1-benzyl-2-hydroxypropyl]carbamoyl]-2-methylpropyl]pyridine-2-carboxamide; Plasmodium falciparum [Ersmark 2006b]
- 0.000221 mM for N-((1S,2S)-2-hydroxy-3-[2-(3-methoxy-phenyl)-ethyl-carbamoyl]-1-(4-thiophen-3-yl-benzyloxymethyl)-propyl)-2,4,6-trifluorobenzamide; Plasmodium falciparum [Johansson 2005]
- 0.00023 mM for tert-butyl (5S)-5-((S)-2-(4-(4-((2S,3S)-1-((3S,4S)-1-(butylamino)-3-hydroxy-6-methyl-1-oxoheptan-4-ylamino)-3-methyl-1-oxopentan-2-ylcarbamoyl)phenoxy)benzamido)-4-methylpentanamido)-6-(4-(6-methoxyquinolin-8-ylamino)pentylamino)-6-oxohexylcarbamate; Plasmodium falciparum [DellAgli 2006]
- 0.00025 mM for (2R,3R)-4-(N-benzyl-N'-benzyloxycarbonyl-hydrazino)-2-(4-bromobenzyloxy)-3-hydroxy-N-(2-piperidin-1-ylethyl)-butyramide; Plasmodium falciparum [Dahlgren 2003]
- 0.00025 mM for benzyl 2-benzyl-2-[(2S,3R)-3-[(4-bromobenzyl)oxy]-2-hydroxy-4-oxo-4-[(2-piperidin-1-ylethyl)amino]butyl]hydrazinecarboxylate; Plasmodium falciparum [Ersmark 2006b]
- 0.000278 mM for N-[(1S,2S)-3-cyclohexylcarbamoyl-2-hydroxy-1-(4-thiophen-3-yl-benzyloxymethyl)-propyl]-2,4,6-trifluorobenzamide; Plasmodium falciparum [Johansson 2005]
- 0.00028 mM for (4R)-3-[(2S,3S)-3-[[(2,6-dimethylphenoxy)acetyl]amino]-2-hydroxy-4-phenylbutanoyl]-N-[(1S,2R)-2-hydroxy-2,3-dihydro-1H-inden-1-yl]-5,5-dimethyl-1,3-thiazolidine-4-carboxamide; Plasmodium falciparum [Ersmark 2006b]
- 0.0003 mM for N'1-[(E)-(2,3-dihydroxyphenyl)methylidene]-N'3-[(Z)-(2,3-dihydroxyphenyl)methylidene]benzene-1,3-dicarbohydrazide; Plasmodium falciparum [Moon 1997]
- 0.0003 mM for N'1-[(E)-(2,3-dihydroxyphenyl)methylidene]-N'3-[(Z)-(2,3-dihydroxyphenyl)methylidene]benzene-1,3-dicarbohydrazide (pH 4.4); Plasmodium falciparum [Tyas 1998]
- 0.000438 mM for (2S,5S,6R)-3-aza-5-hydroxy-2-[p-(o-methoxyphenyl)-benzyl]-7-phenyl-6-[(picolyl-L-valinyl)amino]heptanoyl amide; Plasmodium falciparum [Noteberg 2003]
- 0.000469 mM for (2S,5S,6R)-3-aza-5-hydroxy-7-phenyl-6-[(picolyl-L-valinyl)amino]-2-(m-(trifluoromethanesulfonyloxy)benzyl)-heptanoyl amide; Plasmodium falciparum [Noteberg 2003]
- 0.0005 mM for (2R,3R,4R)-2-(benzyloxy)-3,4-dihydroxy-N-[(1S,2R)-2-hydroxy-2,3-dihydro-1H-inden-1-yl]-4-[(2R,11E)-3-oxo-1-oxa-4-azacyclotridec-11-en-2-yl]butanamide; Plasmodium falciparum [Ersmark 2006a]
- 0.0005 mM for pyridine-2-carboxylic acid ((S)-1-((1S,2S)-1-(4-bromobenzyloxymethyl)-3-[(S)-1-((S)-1-carbamoyl-3-methyl-butylcarbamoyl)ethylcarbamoyl]-2-hydroxypropylcarbamoyl)-2-methylpropyl)amide; Plasmodium falciparum [Johansson 2004]
- 0.00053 mM for (2S,5S,6R)-3-aza-2-[m-(m-aminophenyl)benzyl]-5-hydroxy-7-phenyl-6-[(picolyl-L-valinyl)amino]heptanoyl amide; Plasmodium falciparum [Noteberg 2003]
- 0.000727 mM for (3S,4S)-N-butyl-3-hydroxy-6-methyl-4-((2S,3S)-3-methyl-2-(2-(naphthalen-2-yloxy)acetamido)pentanamido)heptanamide; Plasmodium falciparum [DellAgli 2006]
- 0.000765 mM for N-((2S,3S)-1-((3S,4S)-1-(butylamino)-3-hydroxy-6-methyl-1-oxoheptan-4-ylamino)-3-methyl-1-oxopentan-2-yl)-4-(4-((2S)-1-(4-(6-methoxyquinolin-8-ylamino)pentylamino)-4-methyl-1-oxopentan-2-ylcarbamoyl)phenoxy)benzamide (not cytotoxic against human fibroblasts at 0.100 mM and are highly selective for plasmepsins vs human cathepsin D); Plasmodium falciparum [DellAgli 2006]
- 0.00082 mM for (2S,3R)-4-(N-benzyl-N'-benzyloxycarbonyl-hydrazino)-2-(4-bromobenzyloxy)-3-hydroxy-N-(2-piperidin-1-yl-ethyl)-butyramide; Plasmodium falciparum [Dahlgren 2003]
- 0.00091 mM for (4R)-N-tert-butyl-3-[(2S,3S)-2-hydroxy-3-([N-[(isoquinolin-5-yloxy)acetyl]-S-methyl-L-cysteinyl]amino)-4-phenylbutanoyl]-1,3-thiazolidine-4-carboxamide; Plasmodium falciparum [Ersmark 2006b]
- 0.001 mM for (2S,5S,6R)-3-aza-5-hydroxy-7-phenyl-2-(m-phenylbenzyl)-6-[(picolyl-L-valinyl)amino]heptanoyl amide; Plasmodium falciparum [Noteberg 2003]
- 0.001 mM for N-[(1S)-1-[[(1S,2S)-3-[[(1S)-2-amino-1-(biphenyl-3-ylmethyl)-2-oxoethyl]amino]-1-benzyl-2-hydroxypropyl]carbamoyl]-2-methylpropyl]pyridine-2-carboxamide; Plasmodium falciparum [Ersmark 2006b]
- 0.0011 mM for (2S,5S,6R)-3-aza-2-[m-(p-methylphenyl)benzyl]-5-hydroxy-7-phenyl-6-[(picolyl-L-valinyl)amino]heptanoyl amide; Plasmodium falciparum [Noteberg 2003]
- 0.0013 mM for (2R,3R)-4-(N-benzyl-N'-benzyloxycarbonyl-hydrazino)-2-(4-bromobenzyloxy)-3-hydroxy-N-(pyridin-3-yl-methyl)-butyramide; Plasmodium falciparum [Dahlgren 2003]
- 0.0013 mM for (2S,5S,6R)-3-aza-5-hydroxy-2-[m-(o-methoxyphenyl)-benzyl]-7-phenyl-6-[(picolyl-L-valinyl)amino]heptanoyl amide; Plasmodium falciparum [Noteberg 2003]
- 0.001837 mM for (2R,3R,4R,5R)-2,5-bis[[(2E)-3-bromoprop-2-en-1-yl]oxy]-N'1,N'6-bis[(4-tert-butylphenyl)carbonyl]-3,4-dihydroxyhexanedihydrazide; Plasmodium falciparum [Ersmark 2006b]
- 0.0019 mM for (5S)-5-(p-bromobenzyl)-1-[(2S,3R)-2-hydroxy-4-phenyl-3-[(picolyl-L-valinyl)amino]butyl]imidazoline-2,4-dione; Plasmodium falciparum [Noteberg 2003]
- 0.002046 mM for (5S)-1-[(2S,3R)-2-hydroxy-4-phenyl-3-[(picolyl-L-valinyl)amino]butyl]-5-(p-phenylbenzyl)imidazolidine-2,4-dione; Plasmodium falciparum [Noteberg 2003]
- 0.0021 mM for Nalpha-[(2S,3S)-2-hydroxy-4-phenyl-3-[[N-(pyridin-2-ylcarbonyl)-L-valyl]amino]butyl]-L-phenylalaninamide; Plasmodium falciparum [Ersmark 2006b]
- 0.0029 mM for N2-[(2S,3S)-2-hydroxy-4-phenyl-3-[[N-(pyridin-2-ylcarbonyl)-L-valyl]amino]butyl]-L-leucinamide; Plasmodium falciparum [Ersmark 2006b]
- 0.0034 mM for N-((1S,2S)-1-(4-bromobenzyloxymethyl)-3-[(S)-1-((S)-1-carbamoyl-3-methylbutylcarbamoyl)ethylcarbamoyl]-2-hydroxypropyl)-2,4,6-trifluorobenzamide; Plasmodium falciparum [Johansson 2004]
- 0.0039 mM for pyridine-2-carboxylic acid ((S)-1-[(1S,2S)-1-(4-bromobenzyloxymethyl)-3-(cyclohexylmethylcarbamoyl)-2-hydroxypropylcarbamoyl]-2-methylpropyl)amide; Plasmodium falciparum [Johansson 2004]
- 0.0041 mM for pyridine-2-carboxylic acid ((S)-1-[(1S,2S)-1-(4-bromobenzyloxymethyl)-3-cyclohexylcarbamoyl-2-hydroxypropylcarbamoyl]-2-methylpropyl)amide; Plasmodium falciparum [Johansson 2004]
- 0.0054 mM for pyridine-2-carboxylic acid ((S)-1-((1S,2S)-1-benzyloxymethyl-3-[(S)-1-((S)-1-carbamoyl-3-methylbutylcarbamoyl)ethylcarbamoyl]-2-hydroxypropylcarbamoyl)-2-methylpropyl)amide; Plasmodium falciparum [Johansson 2004]
- 0.0054 mM for pyridine-2-carboxylic acid ((S)-1-[(1S,2S)-1-(4-bromobenzyloxymethyl)-2-hydroxy-3-(3-phenylpropylcarbamoyl)propylcarbamoyl]-2-methylpropyl)amide; Plasmodium falciparum [Johansson 2004]
- 0.0055 mM for KPLEF-PSI(CH2-NH)-FRV (pH 4.5, 37°C, recombinant truncated proPfPM1 K110pN mutant); Plasmodium falciparum [Liu 2009]
- 0.0064 mM for pyridine-2-carboxylic acid ((R)-1-((1S,2S)-1-(4-bromobenzyloxymethyl)-3-[(S)-1-((S)-1-carbamoyl-3-methyl-butylcarbamoyl)ethylcarbamoyl]-2-hydroxypropylcarbamoyl)-2-methylpropyl)amide; Plasmodium falciparum [Johansson 2004]
- 0.0067 mM for pyridine-2-carboxylic acid ((S)-1-((1S,2S)-1-(4-bromobenzyloxymethyl)-2-hydroxy-3-(2-(3-methoxyphenyl)ethylcarbamoyl)propylcarbamoyl)-2-methylpropyl)amide; Plasmodium falciparum [Johansson 2004]
- 0.0081 mM for pyridine-2-carboxylic acid ((S)-1-[(1S,2S)-1-(4-bromobenzyloxymethyl)-3-butylcarbamoyl-2-hydroxypropylcarbamoyl]-2-methylpropyl)amide; Plasmodium falciparum [Johansson 2004]

References:
[Goldberg 1991] Goldberg, D.E.; Slater, A.F.G.; Beavis, R.; Chait, B.; Cerami, A.; Henderson, G.B. Hemoglobin degradation in the human malaria pathogen Plasmodium falciparum: a catabolic pathway initiated by a specific aspartic protease (1991), J. Exp. Med., 173, 961-969.
[Gluzman 1994] Gluzman, I.Y.; Francis, S.E.; Oksman, A.; Smith, C.E.; Duffin, K.L.; Goldberg, D.E. Order and specificity of the Plasmodium falciparum hemoglobin degradation pathway (1994), J. Clin. Invest., 93, 1602-1608.
[Ersmark 2004] Ersmark, K.; Feierberg, I.; Bjelic, S.; Hamelink, E.; Hackett, F.; Blackman, M.J.; Hulten, J.; Samuelsson, B.; Aqvist, J.; Hallberg, A. Potent inhibitors of the Plasmodium falciparum enzymes plasmepsin I and II devoid of cathepsin D inhibitory activity (2004), J. Med. Chem., 47, 110-122.
[Berry 2000] Berry, C. Plasmepsins as antimalarial targets (2000), Curr. Opin. Drug Discov. Devel., 3, 624-629.
[Dahlgren 2003] Dahlgren, A.; Kvarnstrom, I.; Vrang, L.; Hamelink, E.; Hallberg, A.; Rosenquist, A.; Samuelsson, B. New inhibitors of the malaria aspartyl proteases plasmepsin I and II (2003), Bioorg. Med. Chem., 11, 3423-3437.
[Moon 1998] Moon, R.P.; Bur, D.; Loetscher, H.; D'Arcy, A.; Tyas, L.; Oefner, C.; Grueninger-Leitch, F.; Mona, D.; Rupp, K.; Dorn, A.; Matile, H.; Certa, U.; Berry, C.; Kay, J.; Ridley, R.G. Studies on plasmepsins I and II from the malarial parasite Plasmodium falciparum and their exploitation as drug targets (1998), Adv. Exp. Med. Biol., 436, 397-406.
[Noteberg 2003] Noteberg, D.; Hamelink, E.; Hulten, J.; Wahlgren, M.; Vrang, L.; Samuelsson, B.; Hallberg, A. Design and synthesis of plasmepsin I and plasmepsin II inhibitors with activity in Plasmodium falciparum-infected cultured human erythrocytes (2003), J. Med. Chem., 46, 734-746.
[Siripurkpong 2002] Siripurkpong, P.; Yuvaniyama, J.; Wilairat, P.; Goldberg, D.E. Active Site Contribution to Specificity of the Aspartic Proteases Plasmepsins I and II (2002), J. Biol. Chem., 277, 41009-41013.
[Tyas 1999] Tyas, L.; Gluzman, I.; Moon, R.P.; Rupp, K.; Westling, J.; Ridley, R.G.; Kay, J.; Goldberg, D.E.; Berry, C. Naturally-occurring and recombinant forms of the aspartic proteinases plasmepsins I and II from the human malaria parasite Plasmodium falciparum (1999), FEBS Lett., 454, 210-214.
[Tyas 1998] Tyas, L.; Moon, R.P.; Loetscher, H.; Dunn, B.M.; Kay, J.; Ridley, R.G.; Berry, C. Plasmepsins I and II from the malarial parasite Plasmodium falciparum (1998), Adv. Exp. Med. Biol., 436, 407-411.
[Moon 1997] Moon, R.P.; Tyas, L.; Certa, U.; Rupp, K.; Bur, D.; Jacquet, C.; Matile, H.; Loetscher, H.; Grueninger-Leitch, F.; et al. Expression and characterization of plasmepsin I from Plasmodium falciparum (1997), Eur. J. Biochem., 244, 552-560.
[Ersmark 2006a] Ersmark, K.; Nervall, M.; Gutierrez-de-Teran, H.; Hamelink, E.; Janka, L.K.; Clemente, J.C.; Dunn, B.M.; Gogoll, A.; Samuelsson, B.; Qvist, J.; Hallberg, A. Macrocyclic inhibitors of the malarial aspartic proteases plasmepsin I, II, and IV (2006), Bioorg. Med. Chem., 14, 2197-2208.
[Johansson 2004] Johansson, P.O.; Chen, Y.; Belfrage, A.K.; Blackman, M.J.; Kvarnstroem, I.; Jansson, K.; Vrang, L.; Hamelink, E.; Hallberg, A.; Rosenquist, A.; Samuelsson, B. Design and synthesis of potent inhibitors of the malaria aspartyl proteases plasmepsin I and II. Use of solid-phase synthesis to explore novel statine motifs (2004), J. Med. Chem., 47, 3353-3366.
[Johansson 2005] Johansson, P.O.; Lindberg, J.; Blackman, M.J.; Kvarnstroem, I.; Vrang, L.; Hamelink, E.; Hallberg, A.; Rosenquist, A.; Samuelsson, B. Design and synthesis of potent inhibitors of plasmepsin I and II: X-ray crystal structure of inhibitor in complex with plasmepsin II (2005), J. Med. Chem., 48, 4400-4409.
[Ersmark 2006b] Ersmark, K.; Samuelsson, B.; Hallberg, A. Plasmepsins as potential targets for new antimalarial therapy (2006), Med. Res. Rev., 26, 626-666.
[Boss 2006] Boss, C.; Corminboeuf, O.; Grisostomi, C.; Meyer, S.; Jones, A.F.; Prade, L.; Binkert, C.; Fischli, W.; Weller, T.; Bur, D. Achiral, cheap, and potent inhibitors of plasmepsins I, II, and IV (2006), ChemMedChem, 1, 1341-1345.
[DellAgli 2006] DellAgli, M.; Parapini, S.; Galli, G.; Vaiana, N.; Taramelli, D.; Sparatore, A.; Liu, P.; Dunn, B.M.; Bosisio, E.; Romeo, S. High antiplasmodial activity of novel plasmepsins I and II inhibitors (2006), J. Med. Chem., 49, 7440-7449.
[Xiao 2007] Xiao, H.; Tanaka, T.; Ogawa, M.; Yada, R.Y. Expression and enzymatic characterization of the soluble recombinant plasmepsin I from Plasmodium falciparum (2007), Protein Eng. Des. Sel., 20, 625-633.
[Liu 2009] Liu, P.; Marzahn, M.; Robbins, A.; Gutierrez-de-Teran, H.; Rodriguez, D.; McClung, S.; Stevens, S.; Yowell, C.; Dame, J.; McKenna, R.; Dunn, B. Recombinant plasmepsin 1 from the human malaria parasite Plasmodium falciparum: Enzymatic characterization, active site inhibitor design, and structural analysis (2009), Biochemistry, 48, 4086-99.
[Moura 2009] Moura, P.A.; Dame, J.B.; Fidock, D.A. Role of Plasmodium falciparum digestive vacuole plasmepsins in the specificity and antimalarial mode of action of cysteine and aspartic protease inhibitors (2009), Antimicrob. Agents Chemother., 53, 4968-4978.
[Friedman 2009] Friedman, R.; Caflisch, A. Discovery of plasmepsin inhibitors by fragment-based docking and consensus scoring (2009), ChemMedChem, 4, 1317-1326.
[Nerdy 2017] Nerdy, N. In silico docking roselle (Hibiscus sabdariffa L.) calyces flavonoids as antimalarial against plasmepsin 1 and plasmepsin 2 (2017), Asian J. Pharm. Clin. Res., 10., 183 .
[Mishra 2018] Mishra, V.; Rathore, I.; Arekar, A.; Sthanam, L.K.; Xiao, H.; Kiso, Y.; Sen, S.; Patankar, S.; Gustchina, A.; Hidaka, K.; Wlodawer, A.; Yada, R.Y.; Bhaumik, P. Deciphering the mechanism of potent peptidomimetic inhibitors targeting plasmepsins - biochemical and structural insights (2018), FEBS J., 285, 3077-3096 .
[Rasina 2016] Rasina, D.; Otikovs, M.; Leitans, J.; Recacha, R.; Borysov, O.V.; Kanepe-Lapsa, I.; Domraceva, I.; Pantelejevs, T.; Tars, K.; Blackman, M.J.; Jaudzems, K.; Jirgensons, A. Fragment-based discovery of 2-aminoquinazolin-4(3H)-ones as novel class nonpeptidomimetic inhibitors of the plasmepsins I, II, and IV (2016), J. Med. Chem., 59, 374-387 .